MORF4L2 (mortality factor 4 like 2)
Signalling relations curated in SPIKE. Organism: Homo sapiens.

- Interacts with: RB1 (Y2H) [PMID 14506250, 17145710]; RAB7A (Y2H) [PMID 17145710]; PITPNA (Y2H) [PMID 17145710, 17353931]; MRFAP1 (Y2H) [PMID 17145710]; HDAC1 (Y2H) [PMID 14506250, 17145710]; ACTL6A (Y2H) [PMID 17145710]; VPS72 (Y2H) [PMID 17145710]; GPR153 [PMID 14506250]; MRGBP (Y2H) [PMID 17145710]; CDR2 (Y2H) [PMID 17145710]; MPDU1 (Y2H) [PMID 17145710, 17353931]; EP400 (Y2H) [PMID 17145710]